Class: enzyme

Ligands:
- compound 1j [PMID: 26314925] (inhibitor, inhibition; pIC50 5.7; human; PMID 26314925)
- sphingomyelin synthase 2 inhibitor 15w (inhibitor, inhibition; pIC50 4.2; human; PMID 30074791)

Target: sphingomyelin synthase 1
Family: Sphingomyelin synthase
Genes: human SGMS1; mouse Sgms1; rat Sgms1